MNXR167880: reaction in the MetaNetX namespace

Reaction: (5Z,8Z,11Z,14Z)-eicosatetraenoate (MNXM1107770) + sn-glycerol 3-phosphocholine (MNXM1369256) + H(+) (MNXM1) = 1-(5Z,8Z,11Z,14Z-eicosatetraenoyl)-sn-glycero-3-phosphocholine (MNXM167078) + H2O (WATER)
Mass and charge balanced.
Compounds:
- (5Z,8Z,11Z,14Z)-eicosatetraenoate (MNXM1107770; chebi:32395), C20H31O2, charge -1, SMILES CCCCC/C=C\C/C=C\C/C=C\C/C=C\CCCC(=O)[O-]
- sn-glycerol 3-phosphocholine (MNXM1369256; chebi:16870), C8H20NO6P, charge 0, SMILES C[N+](C)(C)CCOP(=O)([O-])OC[C@H](O)CO
- H(+) (MNXM1; mnx:PROTON), H, charge 1, SMILES [H+]
- 1-(5Z,8Z,11Z,14Z-eicosatetraenoyl)-sn-glycero-3-phosphocholine (MNXM167078; chebi:74344), C28H50NO7P, charge 0, SMILES CCCCC/C=C\C/C=C\C/C=C\C/C=C\CCCC(=O)OC[C@@H](O)COP(=O)([O-])OCC[N+](C)(C)C
- H2O (WATER; mnx:WATER), H2O, charge 0, SMILES [H]O[H]

The same reaction in each source database:
- Rhea 40831: 1-(5Z,8Z,11Z,14Z-eicosatetraenoyl)-sn-glycero-3-phosphocholine + H2O = sn-glycerol 3-phosphocholine + (5Z,8Z,11Z,14Z)-eicosatetraenoate + H(+)
